Causal activity model. Organism: Danio rerio.

1. calcium-activated potassium channel activity, enabled by kcnma1a [PMID 22139424]

Gene products: kcnma1a

Model: potassium channel activity enabled by kcnma1a Drer